Drug: Loprazolam (INN)
KEGG drug D07326
Also called: Dormonoct (TN)

## Properties
* Formula: C23H21ClN6O3
* Exact mass: 464.1364
* Mol weight: 464.90

## Efficacy
* Sedative-hypnotic

## Pathways of the targets
* Neuroactive ligand-receptor interaction (hsa04080)
* GABAergic synapse (hsa04727)

## Class
* Neuropsychiatric agent
* DG01835  Benzodiazepine sedative-hypnotics
* DG01567  GABA-A receptor agonist

## Classification
* Anatomical Therapeutic Chemical (ATC) classification > N NERVOUS SYSTEM > N05 PSYCHOLEPTICS > N05C HYPNOTICS AND SEDATIVES > N05CD Benzodiazepine derivatives > N05CD11 Loprazolam
* Drug groups > Neuropsychiatric agent > DG01835  Benzodiazepine sedative-hypnotics > DG00921  Loprazolam
* Drug groups > Neuropsychiatric agent > DG01567  GABA-A receptor agonist > DG00921  Loprazolam
* Target-based classification of drugs > Ion channels > Ligand-gated ion channels > GABA (ionotropic) > GABR
* Narcotics and psychotropics in Japan [br08308.html] > Psychotropics by Cabinet order Article 3 (78 substances)

## Comment
* Benzodiazepine derivative
* ATC code: N05CD11
* Chemical structure group: DG00921

## Cross-references
* CAS: 61197-73-7
* PubChem: 51091663
* LigandBox: D07326
* J-GLOBAL: J18.311C
